Organism: Salmonella agona (strain SL483)

Sub-pathway: sulfite from sulfate
Step 1 of 3: Sulfate adenylyltransferase subunit 2, gene cysD (SeAg_B3060), UniProt B5F416, EC 2.7.7.4
  sulfate + ATP + H(+) = adenosine 5'-phosphosulfate + diphosphate [RHEA:18133]
  Function: With CysN forms the ATP sulfurylase (ATPS) that catalyzes the adenylation of sulfate producing adenosine 5'-phosphosulfate (APS) and diphosphate, the first enzymatic step in sulfur assimilation pathway. APS synthesis involves the formation of a high-energy phosphoric-sulfuric acid anhydride bond driven by GTP hydrolysis by CysN coupled to ATP hydrolysis by CysD.
  Evidence for the pathway: by sequence model
Step 1 of 3: Sulfate adenylyltransferase subunit 1, gene cysN (SeAg_B3059), UniProt B5F415, EC 2.7.7.4
  sulfate + ATP + H(+) = adenosine 5'-phosphosulfate + diphosphate [RHEA:18133]
  Evidence for the pathway: by sequence model
Step 2 of 3: Adenylyl-sulfate kinase, gene cysC (SeAg_B3058), UniProt B5F414, EC 2.7.1.25
  adenosine 5'-phosphosulfate + ATP = 3'-phosphoadenylyl sulfate + ADP + H(+) [RHEA:24152]
  Evidence for the pathway: by sequence model
Step 3 of 3: Phosphoadenosine 5'-phosphosulfate reductase, gene cysH (SeAg_B3076), UniProt B5F429, EC 1.8.4.8
  [thioredoxin]-disulfide + sulfite + adenosine 3',5'-bisphosphate + 2 H(+) = [thioredoxin]-dithiol + 3'-phosphoadenylyl sulfate [RHEA:11724]
  Location: Cytoplasm
  Function: Catalyzes the formation of sulfite from phosphoadenosine 5'-phosphosulfate (PAPS) using thioredoxin as an electron donor.
  Evidence for the pathway: by sequence model

Sub-pathway: hydrogen sulfide from sulfite (NADPH route)
Step 1 of 1: Sulfite reductase [NADPH] hemoprotein beta-component, gene cysI (SeAg_B3077), UniProt B5F430, EC 1.8.1.2
  hydrogen sulfide + 3 NADP(+) + 3 H2O = sulfite + 3 NADPH + 4 H(+) [RHEA:13801]
  Cofactors: siroheme, [4Fe-4S] cluster
  Function: Component of the sulfite reductase complex that catalyzes the 6-electron reduction of sulfite to sulfide. This is one of several activities required for the biosynthesis of L-cysteine from sulfate.
  Evidence for the pathway: by sequence model

Pathway: hydrogen sulfide biosynthesis (sulfur metabolism) in Salmonella agona (strain SL483).
